Operon: fabB
Species: Escherichia coli K-12 MG1655
Database: RegulonDB 14.5
Location: 2440385-2441605, reverse strand
Promoter sequences: the transcription start is the capital letter

Genes in order:
1. fabB (b2323): 3-oxoacyl-[acyl carrier protein] synthase 1

Transcription units:
- fabB, from promoter fabBp (sigma70), start -36 from fabB, sequence ttctctattaaatggctgatcggacttgttcggcgtacaagtgtacgctattgtgcattcGaaacttactctatgtgcgac; activated by FadR; repressed by FabR; ends at a mapped terminator. Weak evidence, PMID 3076376.
